glutamine degradation I

Organism: Mus musculus
Source: MouseCyc (gene list; steps from MetaCyc)

Genes (4): Glud1, Glud-ps, Gls2, Gls

Identifier: GLUTAMINE-DEG1-PWY
